Causal activity model. Organism: Homo sapiens.

1. peroxisome signal sequence receptor activity, enabled by PEX7 [PMID 22057399]
   occurs in: cytosol [PMID 25538232]
   part of: protein import into peroxisome matrix [PMID 22057399]
   directly positively regulates (+) step 5 (PEX5 protein carrier activity)

2. transmembrane protein transporter activity, enabled by PEX14 [PMID 28765278]
   input: PEX5 [PMID 25538232]; PEX7 [PMID 25538232]
   occurs in: peroxisomal membrane [PMID 28765278]
   part of: protein import into peroxisome matrix, translocation [PMID 28765278]
   directly positively regulates (+) step 4 (PEX5 protein carrier activity)

3. transmembrane protein transporter activity, enabled by PEX13 [PMID 28765278]
   input: PEX5 [PMID 25538232]; PEX7 [PMID 25538232]
   occurs in: peroxisomal membrane [PMID 19197237]
   part of: protein import into peroxisome matrix, translocation [PMID 28765278]
   directly positively regulates (+) step 4 (PEX5 protein carrier activity)

4. protein carrier activity, enabled by PEX5 [PMID 25538232]
   occurs in: peroxisomal matrix [PMID 24662292]
   output: PEX7 [PMID 25538232]
   part of: protein import into peroxisome matrix, substrate release [PMID 25538232]

5. protein carrier activity, enabled by PEX5 [PMID 25538232]
   input: PEX7 [PMID 25538232]
   occurs in: cytosol [PMID 25538232]
   part of: protein import into peroxisome matrix [PMID 25538232]
   directly positively regulates (+) step 6 (PEX14 protein-macromolecule adaptor activity)

6. protein-macromolecule adaptor activity, enabled by PEX14 [PMID 24235149]
   input: PEX5 [PMID 25538232]; PEX7 [PMID 25538232]
   occurs in: peroxisomal membrane [PMID 19197237]
   part of: protein import into peroxisome matrix, docking [PMID 25538232]
   directly positively regulates (+) step 2 (PEX14 transmembrane protein transporter activity); step 3 (PEX13 transmembrane protein transporter activity)

Gene products: PEX13, PEX14, PEX5, PEX7

Model: Protein import into peroxisomes of PTS2-containing proteins by the PEX7 receptor and isoform PEX5L of PEX5 (Human)